T cell exhaustion limits clinical response to immunotherapy
Epigenetic regulation of T cell exhaustion in cancer. Tae Gun Kang, et al. Nat Rev Cancer. 2026 Jan;26(1). PMC13203999, F1

a, Immune checkpoint blockade (ICB) transiently enhances T cell function within the tumour microenvironment by blocking inhibitory receptors such as programmed cell death protein 1 (PD-1) or cytotoxic T lymphocyte-associated protein 4 (CTLA-4) on T cells. Chimeric antigen receptor (CAR) T cell therapy genetically modifies T cells to possess a CAR that recognizes tumour-specific antigens, enabling the T cells to specifically attack cancer cells in patients. Although T cell-based immunotherapy clinical results have demonstrated an improvement in overall survival for several patient populations compared to conventional therapies, the development of T cell exhaustion driven by both intrinsic and extrinsic mechanisms during cancer development limits the durability of clinical response and remains a major barrier to long-term T cell responses. b, This conceptual curve describes how the timing of T cell exhaustion could influence the survival outcomes for patients with cancer. On the basis of current understandings from clinical and preclinical studies54,55,59,60, if T cell exhaustion occurs before treatment with ICB therapy or the generation of CAR T cells, the overall survival will decrease. However, if exhaustion is acquired among the therapeutic population of T cells after treatment with ICB therapy or the generation of CAR T cells, the overall survival will be extended. This acquisition of T cell exhaustion relative to the time of intervention necessitates two general approaches for improving immunotherapy outcomes: ‘reversal’ of pre-existing programmes and ‘prevention’ of post-therapy programmes during extended T cell activation. c, This schematic depicts T cell expansion and differentiation in settings of acute versus chronic antigen exposure. Under chronic antigen stimulation conditions, such as in the tumour microenvironment, T cells progressively lose effector functions and acquire differentiated exhaustion states, resulting in limited long-term antitumour effect. This figure highlights how chronic antigen exposure leads to a hierarchical differentiation pathway characterized by the loss of proliferative potential and function compared to acute antigen exposure environment. d, Phenotypic and functional hallmarks demarcate distinct developmental stages along memory and exhaustion T cell differentiation trajectories during an immune response to an acute versus chronic antigen. During acute antigen exposure, naive T (Tnaive) cells differentiate into either effector T (Teff) cells or memory precursor T (TMP) cells. Teff cells have the capacity to directly kill and eliminate pathogens or infected cells through production of cytolytic molecules, including Granzyme B (GzmB). After antigen clearance, Teff cells die and TMP cells differentiate into memory T (Tmem) cells. Tmem cells undergo self-renewal and survey the host for their cognate antigen. Antigenic re-encounter promotes heightened differentiation of Tmem cells into either Teff or Tmem cells. During chronic antigen exposure, Tnaive cells can differentiate into either Teff cells or precursors of exhausted T cell (progenitor exhausted T (Tpex) cells). Tpex cells, which express the transcription factor TCF1, can self-renew like Tmem cells and exhibit hyper-responsiveness to ICB. After ICB or further differentiation, Tpex cells develop into a transitory T (Ttrans) cell subset that has effector functions that facilitate disease control. Continuous antigenic stimulation of Tpex cells promotes their development into exhausted (Tex) cells characterized by a loss of effector function, increased inhibitory receptor expression, and retained expression of the transcription factor TOX. APC, antigen-presenting cell; TCR, T cell receptor

Possible Homo sapiens genes, matched automatically to the figure's text: APC, GZMB, CXCR5, TOX, EOMES, CX3CR1, IFNG
